Organism: Amoebophilus asiaticus (strain 5a2)

Member: Acyl carrier protein, gene acpP (Aasi_1208), UniProt B3ETI4
  Location: Cytoplasm
  Function: Carrier of the growing fatty acid chain in fatty acid biosynthesis.
  Evidence for the pathway: by sequence model

Pathway: fatty acid biosynthesis (lipid metabolism) in Amoebophilus asiaticus (strain 5a2).
